Reaction: UDP (MNXM1102128) + rebaudioside A (MNXM741756) = UDP-alpha-D-glucose (MNXM1364019) + rebaudioside B (MNXM741759)
Mass and charge balanced.
Compounds:
- UDP (MNXM1102128; chebi:58223), C9H11N2O12P2, charge -3, SMILES O=C1C=CN([C@@H]2O[C@H](COP(=O)([O-])OP(=O)([O-])[O-])[C@@H](O)[C@H]2O)C(=O)N1
- rebaudioside A (MNXM741756; chebi:145012), C44H70O23, charge 0, SMILES C=C1C[C@@]23CC[C@H]4[C@@](C)(CCC[C@@]4(C)C(=O)O[C@@H]4O[C@H](CO)[C@@H](O)[C@H](O)[C@H]4O)[C@@H]2CC[C@]1(O[C@@H]1O[C@H](CO)[C@@H](O)[C@H](O[C@@H]2O[C@H](CO)[C@@H](O)[C@H](O)[C@H]2O)[C@H]1O[C@@H]1O[C@H](CO)[C@@H](O)[C@H](O)[C@H]1O)C3
- UDP-alpha-D-glucose (MNXM1364019; chebi:58885), C15H22N2O17P2, charge -2, SMILES O=C1C=CN([C@@H]2O[C@H](COP(=O)([O-])OP(=O)([O-])O[C@H]3O[C@H](CO)[C@@H](O)[C@H](O)[C@H]3O)[C@@H](O)[C@H]2O)C(=O)N1
- rebaudioside B (MNXM741759; chebi:145013), C38H59O18, charge -1, SMILES C=C1C[C@@]23CC[C@H]4[C@@](C)(CCC[C@@]4(C)C(=O)[O-])[C@@H]2CC[C@]1(O[C@@H]1O[C@H](CO)[C@@H](O)[C@H](O[C@@H]2O[C@H](CO)[C@@H](O)[C@H](O)[C@H]2O)[C@H]1O[C@@H]1O[C@H](CO)[C@@H](O)[C@H](O)[C@H]1O)C3

The same reaction in each source database:
- MetaCyc: UDP-alpha-D-glucose + rebaudioside B => rebaudioside A + UDP
- Rhea: rebaudioside B + UDP-alpha-D-glucose = rebaudioside A + UDP
- ModelSEED: UDP-glucose + H+ + rebaudioside B = UDP + 19-O-beta-glucopyranosyl-13-O-(beta-glucopyranosyl(1-2)-beta-glucopyranosyl(1-3))-beta-glucopyranosyl-13-hydroxykaur-16-en-19-oic acid

Names: bebaudioside B 19-O-UDP glucosyltransferase
EC numbers: 2.4.1
Source identifiers: MetaCyc RXN-13518, Rhea 61760, ModelSEED rxn44767
MetaNetX MNXR143861
